Organism: Arabidopsis thaliana
Source: AraCyc 15.0

Reaction steps:
1. choline + oxygen + 2 reduced ferredoxin [iron-sulfur] cluster + 2 H+ => betaine aldehyde hydrate + H2O + 2 oxidized ferredoxin [iron-sulfur] cluster (EC 1.14.15.7)
   enzyme: choline monooxygenase, encoded by AT4G29890.1; evidence: computational
2. betaine aldehyde hydrate <=> betaine aldehyde + H2O (spontaneous)
3. betaine aldehyde + NAD+ + H2O => 2 H+ + glycine betaine + NADH (EC 1.2.1.8)
   enzyme: betaine aldehyde dehydrogenase, encoded by ALDH10A9 (AT3G48170.1); Km betaine aldehyde 1100 µM; located in peroxisome; evidence: experimental, PMID 21053011. Note: The Vmax achieved with this substrate is 6 x 10^-4 mM min^-1, and the Vmax / Km is 6 x 10^-4 min^-1 [PMID 21053011].
   enzyme: betaine-aldehyde dehydrogenase, encoded by AT1G74920.1; evidence: computational

Genes (4): AT4G29890, ALDH10A9, ALDH10A8, FdC1

The pathway described above is: glycine betaine biosynthesis III (plants)

Identifier: PWY1F-353
Synonyms: glycine betaine biosynthesis
Pathway class: Betaine Biosynthesis
Linked pathways: choline -> choline biosynthesis I
Evidence: experimental
References: PMID 12228495, 12192001, 11378169

Summary:
General Background

Glycine betaine (N,N,N-trimethylglycine) is a very efficient osmolyte found in a wide range of bacteria and plants, where it is accumulated at high cytoplasmic concentrations in response to osmotic stress, to act as an osmoprotectant. In addition to its osmoprotectant activity, glycine betaine is also a potent protectant against mutagenic compounds [PMID 12730887, 15802867] and radiation-induced damage [PMID 12841603].

Glycine betaine can either be taken up directly from the environment, or synthesized. A common biosynthesis pathway for glycine betaine is from choline, utilizing a two-step pathway with betaine aldehyde as intermediate. This pathway is conserved in bacteria and plants, but shows divergence in the enzymes involved. Gram-negative bacteria, Gram-positive bacteria and higher plants all use a betaine aldehyde dehydrogenase (EC 1.2.1.8) to catalyze the conversion of betaine aldehyde to glycine betaine. The choline-to-betaine aldehyde reaction, however, is divergent: Gram-negative bacteria such as Escherichia coli, Pseudomonas aeruginosa, and Sinorhizobium meliloti utilize a choline dehydrogenase (EC 1.1.99.1) (see glycine betaine biosynthesis I (Gram-negative bacteria)), Gram-positive bacteria, such as Bacillus subtilis, use an alcohol dehydrogenase (EC 1.1.1.1) (see glycine betaine biosynthesis II (Gram-positive bacteria)), while high plants use a choline monooxygenase (EC 1.14.15.7) (this pathway).

Certain Gram-positive bacteria, such as Arthrobacter pascens and Arthrobacter globiformis, as well as the fungus Cylindrocarpon didymun, use yet another enzyme to catalyze this conversion: they use a soluble choline oxidase that catalyzes both steps (see choline degradation II).

There exists at least one more variation for the synthesis of glycine betaine, which is found in several halotolerant bacteria. The pathway was found in Halorhodospira halochloris (previously known as Ectothiorhodospira halochloris) and several other organisms, which synthesize glycine betaine from glycine through a series of methylation reactions [PMID 10896953] (see glycine betaine biosynthesis IV (from glycine)). However, since methylation reactions are among the most energy-consuming processes in nature (the regeneration of one active methyl group of S-adenosylmethionine costs the cell 12 ATP equivalents), it is not surprising that this pathway is less common.

About This Pathway

Glycine betain biosynthesis in plants differs from that in bacteria and animal. Plants convert choline to betaine aldehyde by the activity of choline monooxygenase, a Rieske type iron-sulfur-containing enzyme, whereas bacteria and animals catalyze this reaction utilizing either choline dehydrogenase or choline oxidase.

The two enzymes of this pathway have been characterized in plants including spinach and sugar beet. Arabidopsis is generally considered a non-glycine betaine accumulating plant [PMID 12192001], yet data suggests the endogenous glycine betaine level can be induced by cold acclimation and water stress [PMID 11378169].
